GPRASP1: innate immunity interactions
Curated in InnateDB. Organism: Homo sapiens.

ADRB2 interacts with GPRASP1 (physical association). pull down, PMID 15452121
CHRM1 interacts with GPRASP1 (physical association). pull down, PMID 15452121
F2R interacts with GPRASP1 (physical association). pull down, PMID 15452121
F2RL1 interacts with GPRASP1 (physical association). pull down, PMID 15452121
GPRASP1 interacts with ADRB1 (physical association). pull down, PMID 15452121
GPRASP1 interacts with AGTR1 (physical association). pull down, PMID 15452121
GPRASP1 interacts with AGTRAP (physical association). pull down, PMID 15452121
GPRASP1 interacts with AVPR2 (physical association). pull down, PMID 15452121
GPRASP1 interacts with CHRM3 (physical association). pull down, PMID 15452121
GPRASP1 interacts with CHRM4 (physical association). pull down, PMID 15452121
GPRASP1 interacts with CHRM5 (physical association). pull down, PMID 15452121
GPRASP1 interacts with CXCR2 (physical association). pull down, PMID 15452121
GPRASP1 interacts with Glp1r (physical association). pull down, PMID 15452121
GPRASP1 interacts with MLNR (physical association). pull down, PMID 15452121
GPRASP1 interacts with Oprd1 (physical association). anti tag coimmunoprecipitation, PMID 15086532; pull down, PMID 15452121; pull down, PMID 12142540
GPRASP1 interacts with Oprm1 (physical association). pull down, PMID 15452121
GPRASP1 interacts with TACR1 (physical association). pull down, PMID 15452121
GPRASP1 interacts with TACR2 (physical association). pull down, PMID 15452121
GPRASP1 interacts with TACR3 (physical association). pull down, PMID 15452121
GPRASP1 physically interacts with TRAF4 (physical interaction). two hybrid, PMID 16969126
OXTR interacts with GPRASP1 (physical association). pull down, PMID 15452121
TAC1 interacts with GPRASP1 (physical association). pull down, PMID 15452121
TAC3 interacts with GPRASP1 (physical association). pull down, PMID 15452121